Possible Mus musculus genes, matched automatically to the figure's text: oh, Mtor, Ulk1, cir

Caption: Proposed scheme showing how puerarin suppresses CIR-induced autophagy via the AMPK-mTOR-ULK1 signaling pathway.Puerarin pretreatment alleviates neurological deficits, decreases infarct volume, upregulates p62 and lowers the LC3-II/LC3-I ratio and Beclin-1 expression. These effects involve suppression of AMPK expression and the inhibition of phosphorylation of ULK1 at S317, as well as the enhancement of mTOR expression and the phosphorylation of ULK1 at Ser757. CIR: Cerebral ischemia/reperfusion; AMPK: adenosine monophosphate-activated protein kinase; mTOR: mammalian target of rapamycin; ULK1: uncoordinated 51-like kinase 1; LC3: light chain 3.
Paper: Puerarin protects rat brain against ischemia/reperfusion injury by suppressing autophagy via the AMPK-mTOR-ULK1 signaling pathway. Jin-Feng Wang, et al. Neural Regen Res. 2018 Jun;13(6):989-998. PMC6022469, F8
Pathway figure: Puerarin protects rat brain against ischemia/reperfusion injury by suppressing autophagy via the AMPK-mTOR-ULK1 signaling pathway.
